Reactions and enzymes of one metabolic pathway
1. CO2 + methanofuran + reduced ferredoxin = formylmethanofuran + H2O + oxidized ferredoxin
   enzyme: formylmethanofuran dehydrogenase (EC 1.2.7.12)
   note: natural substrates, generic, protein
   ids: KEGG R03015; MetaCyc FORMYLMETHANOFURAN-DEHYDROGENASE-RXN; BRENDA BR1152,BS413330,BS438336
2. 5-formyl-tetrahydrosarcinapterin + methanofuran = formylmethanofuran + tetrahydrosarcinapterin + H+
   enzyme: formylmethanofuran-tetrahydromethanopterin N-formyltransferase (EC 2.3.1.101)
   note: The reaction is used as written for growth on CH3OH and in the reverse direction for methanogenesis. In other organisms the reaction is in pathways of autotrophic CO2 fixation, C1 formation from CO2 and C1 oxidation to CO2.  |CITS: [2261993] [8593103]|; natural substrates
   ids: MetaCyc FTRMBARK-RXN
3. 5-methyl-5,6,7,8-tetrahydrosarcinapterin + coenzyme M = 5,6,7,8-tetrahydrosarcinapterin + methyl-coenzyme M
   enzyme: tetrahydromethanopterin S-methyltransferase (EC 2.1.1.86);  (EC 2.1.1)
   note: natural substrates
   ids: MetaCyc MTRMBARK-RXN; BRENDA BS432630
4. oxidized factor 420 + 5-methyl-tetrahydrosarcinapterin = reduced factor 420 + 5,10-methylene-tetrahydrosarcinapterin
   enzyme:  (EC 1.5.98)
   note: The reaction as written is part of the pathway for oxidation of methanol to CO2 and CH4. However in the pathway reducing CO2 to CH4 the reaction occurs in the opposite direction.  |CITS: [FEMSMicLett70-119]|; natural substrates, generic, protein
   ids: MetaCyc MERMBARK-RXN
5. 5,10-methylene-tetrahydrosarcinapterin + oxidized factor 420 + H+ = 5,10-methenyl-tetrahydrosarcinapterin + reduced factor 420
   enzyme: methylenetetrahydromethanopterin dehydrogenase (EC 1.5.98.1)
   note: natural substrates, generic, protein
   ids: MetaCyc MTDMBARK-RXN
6. 5,10-methenyl-tetrahydrosarcinapterin + H2O = 5-formyl-tetrahydrosarcinapterin + H+
   enzyme: methenyltetrahydromethanopterin cyclohydrolase (EC 3.5.4.27)
   note: natural substrates
   ids: MetaCyc MCHMBARK-RXN
Gene names in square brackets are Swiss-Prot proteins with that EC number.

Pathway: methyl-coenzyme M oxidation to CO2 (MetaCyc pathway; reactions matched in BKMS-react)